Glycylpeptide N-tetradecanoyltransferase (NMT1, YLR195C, UniProt P14743); also called Cell division control protein 72, Myristoyl-CoA:protein N-myristoyltransferase, NMT, Peptide N-myristoyltransferase

Organism: Saccharomyces cerevisiae S288C
EC: 2.3.1.97
Location: Cytoplasm
General function: Involved in glycylpeptide N-tetradecanoyltransferase activity
Specific function: Adds a myristoyl group to the N-terminal glycine residue of certain cellular proteins. Substrate specificity requires an N- terminal glycine in the nascent polypeptide substrates. Uncharged amino acids are preferred at position 2 while neutral residues are favored at positions 3 and 4. Ser is present at position 5 in almost all known N-myristoyl proteins and Lys is commonly encountered at postion 6

Reactions
glycylpeptide + Tetradecanoyl-CoA => hydron + Coenzyme A + N-tetradecanoylglycylpeptide

Metabolites
Coenzyme A; Tetradecanoyl-CoA; myristoyl-CoA; hydron

Gene Ontology
Function: N-acyltransferase activity; glycylpeptide N-tetradecanoyltransferase activity; catalytic activity; transferase activity; transferase activity, transferring acyl groups; transferase activity, transferring acyl groups other than amino-acyl groups; acyltransferase activity
Process: protein amino acid lipidation; N-terminal protein lipidation; N-terminal protein myristoylation; metabolic process; macromolecule metabolic process; macromolecule modification; protein modification process

References
PMID 2644694, PMID 9169871, PMID 3106975, PMID 2045414, PMID 8416952, PMID 8430078, PMID 8955162, PMID 11478885, PMID 14562095, PMID 9846880, PMID 11371195